Type: chemical
Organism: Homo sapiens

Targets:
1. [this chemical] down-regulates the activity of F2RL1 by chemical inhibition. PMID 20873792

Regulator: N-[(2S)-1-[[(2S)-1-[[3-[4-(Aminomethyl)piperidine-1-carbonyl]phenyl]methylamino]-3-methyl-1-oxopentan-2-yl]amino]-3-cyclohexyl-1-oxopropan-2-yl]-1,2-oxazole-5-carboxamide
Identifier: CID:49843508